Methoxsalen (JP18/USP)
KEGG drug D00139
Also called: Oxsoralen (TN); UVADEX (TN)

Properties
* Formula: C12H8O4
* Exact mass: 216.0423
* Mol weight: 216.19

Efficacy
* Antivitiligo, Pigmentation agent

Diseases
* Psoriasis

Interactions
* CYP inhibition: CYP2A6

Class
* Metabolizing enzyme inhibitor
* DG01525  CYP2A6 inhibitor

Classification
* Anatomical Therapeutic Chemical (ATC) classification > D DERMATOLOGICALS > D05 ANTIPSORIATICS > D05A ANTIPSORIATICS FOR TOPICAL USE > D05AD Psoralens for topical use > D05AD02 Methoxsalen
* Anatomical Therapeutic Chemical (ATC) classification > D DERMATOLOGICALS > D05 ANTIPSORIATICS > D05B ANTIPSORIATICS FOR SYSTEMIC USE > D05BA Psoralens for systemic use > D05BA02 Methoxsalen
* USP drug classification > Dermatological Agents > Dermatological Agents, Other > Psoriasis Agents > Methoxsalen
* Therapeutic category of drugs in Japan > 2  Agents affecting individual organs > 26  Epidermides > 269  Miscellaneous > 2699  Others
* Drug groups > Metabolizing enzyme inhibitor > DG01525  CYP2A6 inhibitor
* Drugs listed in the Japanese Pharmacopoeia > Chemicals
* Drug metabolizing enzymes and transporters [br08309.html] > Drug metabolizing enzymes

Comment
* Psoralen derivative
* Same as: C01864
* Therapeutic category: 2699
* ATC code: D05AD02 D05BA02
* Product: D00139<JP/US>

Cross-references
* CAS: 298-81-7
* PubChem: 7847207
* PDB-CCD: 8MO[PDBj]
* LigandBox: D00139
* NIKKAJI: J2.983A
